Pathway figure: Ferulic acid and N-Feruloylserotonin ameliorate LPS-induced intestinal inflammation via modulation of gut microbiota, metabolome, and transcriptome
Paper: Ferulic acid and N-Feruloylserotonin ameliorate LPS-induced intestinal inflammation via modulation of gut microbiota, metabolome, and transcriptome. Xiangdong Hu, et al. Front Microbiol. 2025;16(NA). PMC12321762, F7
Automatic matches of the figure's words to Homo sapiens gene names (unchecked): PDGFC, FGFR3, PRKCA, PRKCB, PIK3CD, LAT, STAT3, STAT6, ZAP70, IL21R, CXCR4, CXCL12, IL2, IL7, IL7R, CCND1, BCR, TRAF6, TLR4, IRAK4, KDR, TGFA, ITGA4, B2M, CD4
Automatic matches of the figure's words to Mus musculus gene names (unchecked): Pdgfc, Fgfr3, Prkca, Prkcb, Pik3cd, Lat, Stat3, Stat6, Rac2, Zap70, Il21r, H2-Oa, H2-DMb2, Plcg2, ras, Cxcr4, Cxcl12, Il2, Il2rg, Il7, Il7r, Ccnd1, Bcr, Traf6, Tlr4, Irak4, Kdr, Tgfa, Itga4, H2-M3, H2-M2, B2m, Cd4

Caption: The signaling pathways involved in differentially expressed genes co-regulated by CTRL vs LPS and FA vs LPS groups
